A KEGG ortholog group

Functional classification:
KEGG Orthology (KO) > Brite Hierarchies > Protein families: signaling and cellular processes > Transporters
Transporters > Other transporters > Electrochemical potential-driven transporters

Name of this ortholog: proton glutamate symport protein
KEGG ortholog K11102
Symbol: gltP, gltT

Genes in model organisms:
Escherichia coli K-12 MG1655: gltP
Bacillus subtilis subsp. subtilis 168: gltP, gltT
Pseudomonas aeruginosa PAO1: gltP

Cross-references:
COG: COG1301
TC: 2.A.23.1.1 2.A.23.1.2

References:
Deguchi Y et al. Molecular cloning of gltS and gltP, which encode glutamate carriers of Escherichia coli B. J Bacteriol 171:1314-9 (1989) PMID:2537813
Tolner B et al. Cation-selectivity of the L-glutamate transporters of Escherichia coli, Bacillus stearothermophilus and Bacillus caldotenax: dependence on the environment in which the proteins are expressed. Mol Microbiol 18:123-33 (1995) PMID:8596452
